Pathway figure: Upon ligand binding to its receptor, the JAK-STAT pathway is initiated by receptor dimerization, which facilitates the proximity of JAK proteins, enabling mutual phosphorylation as well as phosphorylation of the receptor
Paper: Targeting the JAK-STAT pathway in colorectal cancer: mechanisms, clinical implications, and therapeutic potential. Penghui Li, et al. Front Cell Dev Biol. 2024;12(NA). PMC11628519, F1
Candidate Homo sapiens genes, from OCR of the figure and alias matching: JAK1, JAK2, JAK3, TYK2, ANGPT1, ANGPT2, ANGPT4, AREG, BDNF, CSF1, EFNA1, EFNA2, EFNA3, EFNA4, EFNA5, EGF, EREG, FGF1, FGF10, FGF16, FGF17, FGF18, FGF19, FGF2, FGF20, FGF21, FGF22, FGF23, FGF3, FGF4, FGF5, FGF6, FGF7, FGF8, FGF9, FLT3LG, HGF, IGF1, IGF2, INS, KITLG, NGF, NTF3, NTF4, PDGFA, PDGFB, PDGFC, PDGFD, PGF, TGFA, VEGFA, VEGFB, VEGFC, VEGFD, PTS, CISH, SOAT1, STAT1, STAT2, STAT3, STAT4, STAT6, STAT5A, STAT5B, CD40, CD40LG, CD4, HLA-C, TRBV20OR9-2, TRA, TRB, TRD, TRG, TNC, TNN, TNR, TNXB, IK, DYRK3

Caption: Upon ligand binding to its receptor, the JAK-STAT pathway is initiated by receptor dimerization, which facilitates the proximity of JAK proteins, enabling mutual phosphorylation as well as phosphorylation of the receptor. Phosphorylated tyrosine residues on the receptor serve as docking sites for STAT proteins, which are subsequently phosphorylated by JAKs. The activated STAT proteins dimerize and translocate to the nucleus, where they bind to DNA and regulate gene transcription. The pathway is tightly controlled by several regulatory mechanisms: SOCS proteins inhibit JAK activity, while PIAS and PTPs modulate and dephosphorylate STATs, respectively, ensuring precise signal termination
